Target: C1QTNF12
Organism: Homo sapiens
Identifier: Q5T7M4
Protein name: Adipolin

Regulation collected from pathway and interaction resources:
- KLF15 (Krueppel-like factor 15) induces transcription of C1QTNF12 [ExTRI, NTNU.Curated; PMID 24358263]
- KLF3 (Krueppel-like factor 3) represses transcription of C1QTNF12 [ExTRI, NTNU.Curated; PMID 23633521]
- KLF9 (Krueppel-like factor 9) induces transcription of C1QTNF12 [ExTRI, NTNU.Curated; PMID 24358263]

Intercellular roles and location: ecm, intracellular, ligand, secreted